Organism: Homo sapiens
Source: CORUM
Purification: anti tag coimmunoprecipitation
Reference: PMID 10713156

Subunits (5):
- BTRC (beta-transducin repeat containing E3 ubiquitin protein ligase): F-box/WD repeat-containing protein 1A
- CUL1 (cullin 1): Cullin-1
- NEDD8 (NEDD8 ubiquitin like modifier): Ubiquitin-like protein NEDD8
- RBX1 (ring-box 1): E3 ubiquitin-protein ligase RBX1
- SKP1 (S-phase kinase associated protein 1): S-phase kinase-associated protein 1

Complex: Ubiquitin E3 ligase (CDC34, NEDD8, BTRC, CUL1, SKP1A, RBX1)
Ubiquitin E3 ligases covalently attach ubiquitin to a lysine residue on a target protein. Polyubiquitination marks proteins for degradation by the proteasome. Regulation of NF-kappaB occurs through phosphorylation-dependent ubiquitination of IkappaBalpha, which is degraded by the 26S proteasome. Recent studies have shown that ubiquitination of IkappaBalpha is carried out by ubiquitin E3 ligase complexes. Nedd8 modification of the Cul-1 component of ubiquitin E3 ligases is important for ubiquitination of IkappaBalpha.
Functions: cytoplasm; ubiquitin-dependent protein catabolic process; protein ubiquitination; proteasome-mediated ubiquitin-dependent protein catabolic process
